Regulon: MetJ regulon
Species: Vibrio vulnificus CMCP6
Database: RegPrecise 3
Biological process: Methionine metabolism; Methionine biosynthesis
Effector: S-adenosylmethionine
Regulator family: MetJ
Regulator locus tag: VV1_1362
Regulog: MetJ - Vibrionales
Regulator type: Transcription factor
Regulation mode: repressor
Size: 17 genes in 12 operons
Method: comparative genomics reconstruction; positions are relative to the first gene's start codon

Regulated operons:
- metA. Sites: ATAGGTTT-(0)-AGATGTAT at -51 (score 5.6); AGATGTAT-(0)-AGACGTCT at -43 (score 8). Genes: metA (VV1_2772): Homoserine O-succinyltransferase (EC 2.3.1.46).
- btuB. Site: GGAAGTAT-(0)-AGATGGCT at -222 (score 6.8). Genes: btuB (VV1_1173): TonB-dependent outer membrane transporter for vitamin B12.
- metB-metL. Sites: AGACATAT-(0)-AGACGTCT at -135 (score 8.1); AGACGTCT-(0)-AGAAGTGT at -127 (score 7.4); AGAAGTGT-(0)-TGACGTCT at -119 (score 6.6). Genes: metB (VV1_1364): Cystathionine gamma-synthase (EC 2.5.1.48); metL (VV1_1365): Aspartokinase (EC 2.7.2.4) / Homoserine dehydrogenase (EC 1.1.1.3).
- metN-metI-metQ. Sites: GAACGTTT-(0)-AGACGTCT at -122 (score 7); AGACGTCT-(0)-AGACGTAA at -114 (score 7.1); AGACGTAA-(0)-AAATATCT at -106 (score 6.1). Genes: metN (VV1_0292): Methionine ABC transporter ATP-binding protein; metI (VV1_0293): Methionine ABC transporter permease protein; metQ (VV1_0294): Methionine ABC transporter substrate-binding protein.
- metH. Site: AGACGTCT-(0)-AGACTCCT at -67 (score 7.3). Genes: metH (VV1_1423): 5-methyltetrahydrofolate--homocysteine methyltransferase (EC 2.1.1.13).
- metJ. Sites: AGACGTCA-(0)-ACACTTCT at -108 (score 6); ACACTTCT-(0)-AGACGTCT at -100 (score 6.9); AGACGTCT-(0)-ATATGTCT at -92 (score 7.7). Genes: metJ (VV1_1362): S-adenosylmethionine-responsive transcriptional repressor MetJ.
- mtsA-mtsB-mtsC. Site: AGACATCC-(0)-AGACAGAT at -181 (score 5.6). Genes: mtsA (VV21534): Substrate-specific component MtsA of methionine-regulated ECF transporter; mtsB (VV21533): Duplicated ATPase component MtsB of energizing module of methionine-regulated ECF transporter; mtsC (VV21532): Transmembrane component MtsC of energizing module of methionine-regulated ECF transporter.
- csd. Site: GGTCATAT-(0)-GGATGTGT at -43 (score 5.1). Genes: csd (VV1_2808): Cysteine desulfurase (EC 2.8.1.7).
- metF. Sites: GGACATAT-(0)-AGACGTCT at -74 (score 7.3); AGACGTCT-(0)-AAACGTCG at -66 (score 7.3). Genes: metF (VV1_1366): 5,10-methylenetetrahydrofolate reductase (EC 1.5.1.20).
- metK. Site: AGACGTCT-(0)-AGATGTAG at -98 (score 7.2). Genes: metK (VV1_1536): S-adenosylmethionine synthetase (EC 2.5.1.6).
- metR. Sites: AGATGTCT-(0)-GGATGGCT at -197 (score 7.1); AGACGTCT-(0)-AGATGTTT at -82 (score 8). Genes: metR (VV1_2218): Homocysteine-responsive transcriptional regulator of methionine metabolism, LysR family.
- metE. Sites: AAACATCT-(0)-AGACGTCT at -255 (score 7.5); AGCCATCC-(0)-AGACATCT at -140 (score 6.3). Genes: metE (VV1_2219): 5-methyltetrahydropteroyltriglutamate--homocysteine methyltransferase (EC 2.1.1.14).
